Caption: Scheme of chloroplast 1O2 generation and signaling in the grana core and grana margin. Chloroplast 1O2 is primarily generated during the process of chlorophyll biosynthesis. Under high light, excess energy at PS II leads to the formation of 1O2 from excited chlorophyll (3P680 *). This 1O2 can be quenched by β-carotene, forming β-CC. In the ch1 mutant, there is 1O2 generation in the grana core (GC). Excessive 1O2 oxidizes β-carotene, yielding the volatile signaling molecule β-CC. This compound activates photoprotective gene expression via the zinc finger protein MBS1 and the transcription factor SCL14. The Arabidopsis mutant fc2 and flu, in which the chlorophyll biosynthesis is impaired, accumulates photosensitizing chlorophyll precursors, protoporphyrin IX and Pchlide, respectively. Upon light exposure, these compounds absorb light energy and generate highly reactive 1O2. The flu-produced 1O2 in the grana margin (GMs) initiates stress-related retrograde signaling (RS) pathways to regulate nuclear gene expression. The sensor protein EX1 detects elevated levels of 1O2 through oxidation at the W643 residue, triggering its hydrolysis by FtsH2. This process releases the UVR domain that is eventually transmitted via the TOC33-dependent mechanism to the nucleus, where it interacts with WRKY transcription factors to regulate the expression of SORGs. The EX2 protein localizes in close vicinity with EX1 and neutralizes 1O2 via its W530 residue oxidation. Additionally, 1O2 activates an EX1-independent signaling pathway which is suppressed by SAFE1, although the sensor is still uncovered. In the fc2 mutant, 1O2 causes chloroplast damage, leading to chloroplast outer envelope ubiquitination by the E3 ligase PUB4 and subsequent vacuolar degradation
Paper: Singlet Oxygen Generation and Signaling in Higher Plants. Huan Zhao, et al. Int J Mol Sci. 2026 Feb;27(3). PMC12898417, F2
Pathway figure: Scheme of chloroplast 1O2 generation and signaling in the grana core and grana margin
